Kinase or kinase group: SYK (spleen tyrosine kinase)
Organism: Mus musculus
Source: Phospho.ELM

Substrates and sites (4):
- ENSMUSP00000098874: Y218 LSSYPMDNEDYEHEDEDDSYL; Y227 DYEHEDEDDSYLEPDSPGPMK; Y490 DTGEEDSDEDYEKVPLPNSVF; PMID 12709437
- Prkca (protein kinase C, alpha): Y658 IDQSDFEGFSYVNPQFVHPIL; PMID 12881490
- Tuba1a (tubulin, alpha 1A): Y432 REDMAALEKDYEEVGVDSVEG; PMID 8566014
- Syk (spleen tyrosine kinase): Y130 EDLKENLIREYVKQTWNLQGQ; Y342 REALPMDTEVYESPYADPEEI; Y346 PMDTEVYESPYADPEEIRPKE; Y358 DPEEIRPKEVYLDRSLLTLED; Y519 LSKALRADENYYKAQTHGKWP; Y520 SKALRADENYYKAQTHGKWPV; PMID 9820500, 8657103
